Possible Homo sapiens genes, matched automatically to the figure's text: MSX2, POMC, DCT, RANBP2, TRP-AGG2-6, CREB1, CREB3, CREB5, CREB3L1, CREB3L2, CREB3L3, CREB3L4, CREM, ATF1, ATF2, PRKAR1A, PRKAR1B, PRKAR2A, PRKAR2B, PRKACA, PRKACB, PRKACG, CAMP, TYR

Caption: EGCG, GCG, TFDG, or TSA inhibiting melanin synthesis by regulating cyclic adenosine monophosphate-dependent signaling pathway starting at MC1R. The yellow and blue cells are melanocyte and keratinocyte, respectively. The solid orange circle stands for α-MSH. The red line and the red x represent downgrades or suppressions
Paper: EGCG, GCG, TFDG, or TSA Inhibiting Melanin Synthesis by Downregulating MC1R Expression. Wei Wang, et al. Int J Mol Sci. 2023 Jul;24(13). PMC10341940, F7
Pathway figure: EGCG, GCG, TFDG, or TSA inhibiting melanin synthesis by regulating cyclic adenosine monophosphate-dependent signaling pathway starting at MC1R
